Reaction: 7alpha-hydroxycholesterol (MNXM39189) + [Oxidized NADPH---hemoprotein reductase] (MNXM729103) + H2O (WATER) = cholesterol (MNXM726122) + [Reduced NADPH---hemoprotein reductase] (MNXM728239) + O2 (MNXM735438)
Not balanced or not checked.

The same reaction in each source database:
- KEGG: Cholesterol + Oxygen + [Reduced NADPH---hemoprotein reductase] <=> 7alpha-Hydroxycholesterol + [Oxidized NADPH---hemoprotein reductase] + H2O

Names: cholesterol,NADPH-hemoprotein reductase:oxygen oxidoreductase (7alpha-hydroxylating); cholesterol 7alpha-monooxygenase
EC numbers: 1.14.14.23 (cholesterol 7alpha-monooxygenase)
Source identifiers: KEGG R01463
MetaNetX MNXR147323
